A human gene variant entry

Variations
mutations; OmimVar: 139191

Networks
GHRH-GH-IGF signaling (nt06324)

Diseases
Isolated growth hormone deficiency (H02035)

The variant described above: GHRHR mutation
KEGG variant 2692v1, Homo sapiens
Type: Loss of function
Gene: GHRHR  growth hormone-releasing hormone receptor precursor

References
Wajnrajch MP et al. Haplotype analysis of the growth hormone releasing hormone receptor locus in three apparently unrelated kindreds from the indian subcontinent with the identical mutation in the GHRH receptor. Am J Med Genet A 120A:77-83 (2003) doi:10.1002/ajmg.a.10209
Salvatori R et al. Three new mutations in the gene for the growth hormone (gh)-releasing hormone receptor in familial isolated gh deficiency type ib. J Clin Endocrinol Metab 86:273-9 (2001) doi:10.1210/jcem.86.1.7156
Cohen E et al. Contribution of functionally assessed GHRHR mutations to idiopathic isolated growth hormone deficiency in patients without GH1 mutations. Hum Mutat 40:2033-2043 (2019) doi:10.1002/humu.23847
Aguiar-Oliveira MH and Bartke A. Growth Hormone Deficiency: Health and Longevity. Endocr Rev 40:575-601 (2019) doi:10.1210/er.2018-00216
Godi M et al. A recurrent signal peptide mutation in the growth hormone releasing hormone receptor with defective translocation to the cell surface and isolated growth hormone deficiency. J Clin Endocrinol Metab 94:3939-47 (2009) doi:10.1210/jc.2009-0833
